MED30 (mediator complex subunit 30)
Signalling relations curated in SPIKE. Organism: Homo sapiens.

- Interacts with: MED29 (Y2H) [PMID 17145710]; MED26 (Y2H) [PMID 17145710]; MED19 (Y2H) [PMID 17145710]; CDK19 (Y2H) [PMID 17145710]; MED10 (Y2H) [PMID 17145710]; MED9 (Y2H) [PMID 17145710]; MED14 (Y2H) [PMID 17145710]